MNXR207226: reaction in the MetaNetX namespace

Reaction: (2S)-hydroxybutanoate [side 1] + butanoate [side 2] = (2S)-hydroxybutanoate [side 2] + butanoate [side 1]
Mass and charge balanced. Transport between compartments.
Compounds:
- (2S)-hydroxybutanoate (MNXM1363881; chebi:73709), C4H7O3, charge -1, SMILES CC[C@H](O)C(=O)[O-]
- butanoate (MNXM458; chebi:17968), C4H7O2, charge -1, SMILES CCCC(=O)[O-]

The same reaction in each source database:
- VMH r2091: 2-Hydroxybutyrate [cytosol] + Butyrate [extracellular] => 2-Hydroxybutyrate [extracellular] + Butyrate [cytosol]
